A drug

[Properties]
  Component: Salicylamide, Acetaminophen, Anhydrous caffeine, Promethazine methylenedisalicylate

[Efficacy]
  Cold remedy

Name of this drug: Salicylamide, acetaminophen, anhydrous caffeine and promethazine methylenedisalicylate
KEGG drug D04046
Also called: PL (TN)

[Classification]
  Anatomical Therapeutic Chemical (ATC) classification > N NERVOUS SYSTEM > N02 ANALGESICS > N02B OTHER ANALGESICS AND ANTIPYRETICS > N02BA Salicylic acid and derivatives > N02BA55 Salicylamide, combinations excl. psycholeptics
  Anatomical Therapeutic Chemical (ATC) classification > R RESPIRATORY SYSTEM > R06 ANTIHISTAMINES FOR SYSTEMIC USE > R06A ANTIHISTAMINES FOR SYSTEMIC USE > R06AD Phenothiazine derivatives > R06AD52 Promethazine, combinations
  Therapeutic category of drugs in Japan > 1  Agents affecting nervous system and sensory organs > 11  Agents affecting central nervous system > 118  Common cold drugs > 1180  Common cold drugs

[Comment]
  Therapeutic category: 1180
  ATC code: N02BA55 R06AD52
  Product: D04046<JP>

[Cross-references]
  PubChem: 17398015
